Proposed signaling pathway of the extracellular nucleotide-induced phosphorylation of eNOS in EC
Mechanism of purinergic activation of endothelial nitric oxide synthase in endothelial cells. Cleide Gonçalves da Silva, et al. Circulation. ;119(6):871-879. PMC2702845, F7
